S-adenosyl-L-methionine biosynthesis in Mycolicibacterium smegmatis (Mycobacterium smegmatis)

Class: Amino-acid biosynthesis

Sub-pathway: S-adenosyl-L-methionine from L-methionine
Step 1 of 1: S-adenosylmethionine synthase, gene metK, UniProt Q7WYN1, EC 2.5.1.6
  L-methionine + ATP + H2O = S-adenosyl-L-methionine + phosphate + diphosphate [RHEA:21080]
  Cofactors: Mg(2+), K(+)
  Location: Cytoplasm
  Function: Catalyzes the formation of S-adenosylmethionine (AdoMet) from methionine and ATP. The overall synthetic reaction is composed of two sequential steps, AdoMet formation and the subsequent tripolyphosphate hydrolysis which occurs prior to release of AdoMet from the enzyme.
  Evidence for the pathway: by sequence model
